REST: innate immunity interactions
Curated in InnateDB. Organism: Homo sapiens.

REST interacts with BTRC (physical association). pull down, kidney cell line, PMID 18354483; affinity chromatography technology, PMID 18354483; anti tag coimmunoprecipitation, kidney cell line, PMID 18354482; coimmunoprecipitation, kidney cell line, PMID 18354482; affinity chromatography technology, PMID 18354482; affinity chromatography technology, PMID 24760862
REST interacts with EGR1 (physical association; REST dna). chromatin immunoprecipitation assay, lymphocyte, chronic myeloid leukemia cell line, PMID 20690147
REST interacts with FBXW11 (physical association). pull down, PMID 18354483; anti tag coimmunoprecipitation, kidney cell line, PMID 18354482; affinity chromatography technology, PMID 18354482; affinity chromatography technology, PMID 22017875; affinity chromatography technology, PMID 24500709; anti bait coimmunoprecipitation, PMID 18354482
REST interacts with MAD2L1 (physical association; MAD2L1 dna). chromatin immunoprecipitation assays, epithelial cell, osteosarcoma cell line, PMID 18354482
REST interacts with MLLT11 (physical association; MLLT11 dna). chromatin immunoprecipitation assay, epithelial cell, embryonic kidney cell line, PMID 26341630
REST interacts with RPS3 (physical association; RPS3 dna). chromatin immunoprecipitation array, epithelial cell, cervical cancer cell line, PMID 24852203